Curated chemical-gene interactions, Comparative Toxicogenomics Database
Organism: Rattus norvegicus

The compound results in decreased expression of mRNA:
- Apaf1, Bcl10, Blk, Casp14, Casp8, Cd27, Cd40lg, Cdkn1a, Dffa, Faslg, Ltbr, Mcl1, Tnfrsf10b, Tnfrsf11a, Tnfrsf1a, Tnfsf11, Tnfsf12, Tnfsf13, Tnfsf14, Tnfsf4, Traf2, Traf3, Xiap (PMID 16978161)
- Hcrtr1, Hcrtr2 (PMID 17638707)
- Bdnf (PMID 8247360)
- Fos (PMID 3427445)
- Gabra1 (PMID 8207435)
- Gabrg2 (PMID 8412506)
- Gal (PMID 7537244)
- Gnrhr (PMID 7867555)
- Nr4a1 (PMID 11416027)
- Ntrk3 (PMID 9191102)
- Pgr (PMID 1840636)
- Pomc (PMID 7937335)

The compound results in increased expression of mRNA:
- Bnip3, Casp7, Chek2, Cradd, Myd88, Tnfrsf11b (PMID 16978161)
- Itgae, Obp3, Slc13a3 (PMID 28717108)
- Cyp2b1, Cyp2b2 (PMID 15655285)
- Il1b, Il6 (PMID 15207037)
- Fos (PMID 10781476)
- Gabra6 (PMID 8787126)
- Gabrb1 (PMID 9661255)

The compound affects the expression of mRNA:
- Gnai1, Gnao1, Gnas (PMID 12199159)
- Grin2a, Grin2b, Grin2c (PMID 9814547)
- Gabra1, Gabrg2 (PMID 8787126)
- App (PMID 1306490)
- Crh (PMID 18819432)
- Gabrb2 (PMID 10591412)
- Grin1 (PMID 10717408)
- Jun (PMID 10781476)

The compound results in decreased expression of protein:
- Ccnd1, Ccnd3, Cdk2 (PMID 19346066)
- Fshb, Lhb, Prl (PMID 17638707)
- Junb, Jund (PMID 8510500)
- Fos (PMID 2114646)
- Gjb1 (PMID 8205533)
- Jun (PMID 1572316)
- Nppa (PMID 8464334)

The compound results in increased expression of protein:
- Cyp2b1 (PMID 8205533)
- Fos (PMID 1527597)

The compound results in increased activity of protein:
- Mpo (PMID 15564938)
- Ren (PMID 3512818)

The compound results in increased expression of:
- Bcl2 (PMID 17715682)

The compound affects the expression of protein:
- Fos (PMID 17136530)

The compound results in decreased expression of protein modified form:
- Rb1 (PMID 19346066)

Interactions in context:
- the compound results in decreased activity of and results in decreased phosphorylation of AKT1 protein (PMID 19346066)
- the compound inhibits the reaction [Pentylenetetrazole results in increased expression of APP mRNA] (PMID 9720974)
- [Diazepam co-treated with the compound] promotes the reaction [Pilocarpine results in increased expression of BDNF mRNA] (PMID 11259499)
- the compound inhibits the reaction [Dizocilpine Maleate affects the expression of BDNF mRNA] (PMID 8405262)
- [Pilocarpine co-treated with Diazepam co-treated with the compound] results in increased expression of BDNF protein (PMID 11259499)
- CACNA1I protein affects the susceptibility to the compound (PMID 15644869)
- the compound inhibits the reaction [Corticotropin-Releasing Hormone results in decreased activity of CRHR1 protein] (PMID 12093084)
- the compound inhibits the reaction [Corticotropin-Releasing Hormone results in increased expression of CRHR1 mRNA] (PMID 12093084)
- the compound inhibits the reaction [Kainic Acid results in increased expression of FOS protein] (PMID 8417141)
- the compound promotes the reaction [Naloxone results in increased expression of FOS protein] (PMID 9041360)
- the compound inhibits the reaction [[Tetrachlorodibenzodioxin co-treated with Gonadotropins, Equine] results in increased expression of FSHB protein] (PMID 12606454)
- the compound inhibits the reaction [Estrogens results in increased expression of FST mRNA] (PMID 8612495)
- the compound promotes the reaction [Flunitrazepam binds to GABRA1 protein] (PMID 8397295)
- the compound promotes the reaction [gamma-Aminobutyric Acid results in increased activity of [GABRA1 protein binds to GABRB1 protein]] (PMID 1977069)
- the compound promotes the reaction [gamma-Aminobutyric Acid results in increased activity of [GABRA1 protein binds to GABRB2 protein binds to GABRG2 protein]] (PMID 12939268)
- the compound results in increased activity of [GABRA1 protein binds to GABRB2 protein binds to GABRG2 protein] (PMID 12939268)
- the compound results in increased activity of [GABRG2 protein binds to GABRA1 protein binds to GABRB1 protein] (PMID 2165521)
- the compound promotes the reaction [Flunitrazepam binds to GABRA2 protein] (PMID 8397295)
- GABRB2 protein affects the susceptibility to the compound (PMID 12939268)
- the compound affects the reaction [GABRB2 protein binds to Muscimol] (PMID 10591412)
- the compound promotes the reaction [Muscimol binds to GABRB2 protein] (PMID 8397295)
- the compound promotes the reaction [Muscimol binds to GABRB3 protein] (PMID 8397295)
- GABRE protein results in decreased susceptibility to the compound (PMID 9039914)
- the compound inhibits the reaction [[Estrogens co-treated with Progesterone] results in increased expression of GAL mRNA] (PMID 7512492)
- the compound inhibits the reaction [Kainic Acid results in increased expression of GAP43 mRNA] (PMID 8774942)
- the compound inhibits the reaction [GAST protein results in increased secretion of Histamine] (PMID 10864877, 12190085)
- Atropine inhibits the reaction [[the compound co-treated with L-pyroglutamyl-L-histidyl-3,3-dimethylprolinamide] results in increased expression of GHRL protein] (PMID 16959836)
- [the compound co-treated with L-pyroglutamyl-L-histidyl-3,3-dimethylprolinamide] results in increased expression of GHRL protein (PMID 16959836)
- the compound inhibits the reaction [Arginine Vasopressin results in increased expression of HSPB1 mRNA] (PMID 10839933)
- the compound inhibits the reaction [Arginine Vasopressin results in increased expression of HSPB1 protein] (PMID 10839933)
- the compound inhibits the reaction [Tetradecanoylphorbol Acetate results in increased expression of HSPB1 protein] (PMID 10839933)
- Ozone promotes the reaction [the compound results in increased expression of IL1B mRNA] (PMID 15207037)
- the compound inhibits the reaction [Kainic Acid results in increased expression of JUN protein] (PMID 8417141)
- the compound results in decreased activity of and results in decreased phosphorylation of JUN protein (PMID 19346066)
- the compound inhibits the reaction [[Tetrachlorodibenzodioxin co-treated with Gonadotropins, Equine] results in increased expression of LHB protein] (PMID 12606454)
- the compound results in decreased activity of and results in decreased phosphorylation of MAPK1 protein (PMID 19346066)
- the compound results in decreased activity of and results in decreased phosphorylation of MAPK3 protein (PMID 19346066)
- Chorionic Gonadotropin inhibits the reaction [the compound results in decreased expression of NR4A1 mRNA] (PMID 11416027)
- the compound inhibits the reaction [Kainic Acid results in increased expression of PDYN mRNA] (PMID 8417141)
- the compound inhibits the reaction [Estradiol results in increased expression of PENK mRNA] (PMID 8717366)
- the compound inhibits the reaction [Kainic Acid results in increased expression of PENK mRNA] (PMID 8417141)
- Muscimol promotes the reaction [the compound results in decreased expression of POMC mRNA] (PMID 7937335)
- the compound inhibits the reaction [Acetylcholine results in increased expression of POMC protein] (PMID 7588217)
- the compound inhibits the reaction [Lipopolysaccharides results in increased secretion of TNF protein] (PMID 17545946)

Effects on cell and tissue processes:
- the compound results in decreased apoptotic process, in PC12 Cells (PMID 10890639)
- the compound results in increased calcium-mediated signaling, in Neocortex, Pyramidal Cells (PMID 18199815)
- the compound results in decreased cell cycle, in Brain, Cell Line, Tumor (PMID 19346066)
- the compound results in decreased cell population proliferation, in Brain, Cell Line, Tumor (PMID 19346066)
- Acetazolamide inhibits the reaction [the compound results in increased chemical synaptic transmission], in Hippocampus (PMID 11726434)
- the compound results in increased chemical synaptic transmission, in Hippocampus (PMID 11726434)
- Picrotoxin inhibits the reaction [the compound results in increased chemical synaptic transmission], in Hippocampus (PMID 11726434)
- 1-Sarcosine-8-Isoleucine Angiotensin II inhibits the reaction [Angiotensin-Converting Enzyme Inhibitors inhibits the reaction [the compound results in decreased glomerular filtration]], in Kidney Glomerulus (PMID 3512818)
- Angiotensin-Converting Enzyme Inhibitors inhibits the reaction [the compound results in decreased glomerular filtration], in Kidney Glomerulus (PMID 3512818)
- the compound results in decreased glomerular filtration, in Kidney Glomerulus (PMID 3512818)
- the compound results in increased gluconeogenesis, in Liver (PMID 6727654)
- [the compound results in increased abundance of Adenosine Monophosphate] which results in increased glycogen catabolic process, in Hepatocytes (PMID 2998199)
- the compound results in increased glycogen catabolic process, in Hepatocytes (PMID 2998199)
- [the compound results in increased abundance of Adenosine Monophosphate] which results in increased glycolytic process, in Hepatocytes (PMID 2998199)
- the compound results in increased glycolytic process, in Hepatocytes (PMID 2998199)
- the compound results in decreased MAPK cascade, in Brain, Cell Line, Tumor (PMID 19346066)
- the compound results in increased negative regulation of neuronal action potential, in Cerebral Cortex, Neurons, Cells, Cultured (PMID 29596924)
- 1-Sarcosine-8-Isoleucine Angiotensin II inhibits the reaction [the compound results in decreased regulation of blood pressure], in Arteries (PMID 3512818)
- the compound affects regulation of blood pressure, in Blood Vessels (PMID 6852195)
- the compound inhibits the reaction [Phenoxybenzamine results in decreased regulation of blood pressure], in Cardiovascular System (PMID 6106541)
- the compound inhibits the reaction [Phentolamine results in decreased regulation of blood pressure], in Cardiovascular System (PMID 6106541)
- the compound inhibits the reaction [Phentolamine results in increased regulation of blood pressure], in Cardiovascular System (PMID 6106541)
- the compound inhibits the reaction [Prazosin results in decreased regulation of blood pressure], in Cardiovascular System (PMID 6106541)
- the compound inhibits the reaction [Yohimbine results in decreased regulation of blood pressure], in Cardiovascular System (PMID 6106541)
- the compound inhibits the reaction [Yohimbine results in increased regulation of blood pressure], in Cardiovascular System (PMID 6106541)
- the compound results in decreased regulation of blood pressure, in Cardiovascular System (PMID 9620510)
- the compound results in decreased regulation of blood pressure, in Arteries (PMID 3512818)
- the compound results in increased regulation of blood pressure, in Blood Vessels (PMID 2900909)
- [Propranolol co-treated with the compound] results in decreased regulation of blood pressure, in Blood Vessels (PMID 2900909)
- the compound inhibits the reaction [Phenoxybenzamine results in increased regulation of heart rate], in Heart (PMID 6106541)
- the compound inhibits the reaction [Phentolamine results in increased regulation of heart rate], in Heart (PMID 6106541)
- the compound inhibits the reaction [Prazosin results in increased regulation of heart rate], in Heart (PMID 6106541)
- the compound inhibits the reaction [Yohimbine results in increased regulation of heart rate], in Heart (PMID 6106541)
- the compound results in decreased regulation of heart rate, in Heart (PMID 3512818, 9620510)
- the compound results in increased regulation of heart rate, in Heart (PMID 2900909)
- [Propranolol co-treated with the compound] results in decreased regulation of heart rate, in Heart (PMID 2900909)

Compound: Pentobarbital (MeSH D010424)
